SMG1P5 (Homo sapiens): relations recorded in Comparative Toxicogenomics Database
This database curates links between chemicals and genes. Its gene-to-gene pairs are inferred by rule, often only because both genes are linked to the same chemical, so the cited papers may not show a direct effect.

SMG1P5 has its expression controlled by NOG [PMID 27188386].
SMG1P5 is affected by N,N-diethyl-m-toluamide [PMID 28991164]; acrylamide [PMID 32763439]; cisplatin [PMID 27392435]; dorsomorphin [PMID 27188386]; doxorubicin [PMID 29803840]; fipronil [PMID 28991164]; methylmercury chloride [PMID 28001369]; trichostatin A [PMID 26272509, 27188386]; valproic acid [PMID 28001369].